MNXR200903: reaction in the MetaNetX namespace

Reaction: reduced [NADPH--hemoprotein reductase] (MNXM1090405) + 5beta-cholestane-3alpha,7alpha-diol (MNXM730484) + O2 (MNXM735438) = oxidized [NADPH--hemoprotein reductase] (MNXM1090406) + 5beta-cholestane-3alpha,7alpha,25-triol (MNXM22828) + H2O (WATER)
Not balanced or not checked.

The same reaction in each source database:
- Rhea 67384: 5beta-cholestane-3alpha,7alpha-diol + reduced [NADPH--hemoprotein reductase] + O2 = 5beta-cholestane-3alpha,7alpha,25-triol + oxidized [NADPH--hemoprotein reductase] + H2O + H(+)
